Regulator: HDX (highly divergent homeobox)
Species: Homo sapiens
Database: CollecTRI2
Regulator class: DNA-binding transcription factor
Content: signed links from curated resources and from text mining of abstracts (ExTRI2); counts in brackets are statements of an increase or a decrease

Repressed targets (1):
- EPAS1 (endothelial PAS domain protein 1): ExTRI2 (0 up, 2 down); PMID 29577908

Targets with no sign in the literature, given a positive sign by the database's default rules (1):
- LPL (lipoprotein lipase): ExTRI2; PMID 33656326
